# MAPK6
Organism: Homo sapiens
Identifier: Q16659
Protein name: Mitogen-activated protein kinase 6

Regulation collected from pathway and interaction resources:
MAPK6 (Mitogen-activated protein kinase 6) activates MAPK6 [HINT, HPRD, HPRD-phos, PhosphoSite, SIGNOR, iPTMnet, phosphoELM; PMID 11741894, 26972000, 32927028, 33114754, 8621539, 18669648, 19651622, 1741894, 21317288, 8662649]
MAPKAPK5 (MAP kinase-activated protein kinase 5) acts on MAPK6 [HINT, HPRD, HuRI, IntAct, Lit-BM-17, REACH, SPIKE; PMID 26972000, 32707033, 33961781, 18720373, 20936779, 21900206, 25416956, 32296183, 23602568, 28252035]
PAK1 (Serine/threonine-protein kinase PAK 1) acts on MAPK6 [Reactome, dbPTM; PMID 18669648, 19369195, 21177870]
PRKCB (Protein kinase C beta type) activates MAPK6 [HPRD, PhosphoPoint, SPIKE, Wang; PMID 8626698, 16189514]
CCNB1+CDK1 complex activates MAPK6 [SIGNOR; PMID 20236090]
CDC14A (Dual specificity protein phosphatase CDC14A) inhibits MAPK6 [DEPOD, SIGNOR; PMID 20236090]
CDC14B (Dual specificity protein phosphatase CDC14B) inhibits MAPK6 [DEPOD, SIGNOR; PMID 20236090]
CDK1 (Cyclin-dependent kinase 1) activates MAPK6 [PhosphoSite, Reactome, SIGNOR, iPTMnet; PMID 20236090]
DAPK1 (Death-associated protein kinase 1) inhibits MAPK6 [SPIKE; PMID 15616583]
DUSP2 (Dual specificity protein phosphatase 2) inhibits MAPK6 [SIGNOR; PMID 28252035]
DUSP6 (Dual specificity protein phosphatase 6) inhibits MAPK6 [SPIKE; PMID 18632752]
MAP2K1 (Dual specificity mitogen-activated protein kinase kinase 1) activates MAPK6 [SPIKE; PMID 16251502]
MAP2K2 (Dual specificity mitogen-activated protein kinase kinase 2) activates MAPK6 [SPIKE; PMID 18039929]
MAPK4 (Mitogen-activated protein kinase 4) acts on MAPK6 [HPRD, Kinexus, PhosphoSite, phosphoELM; PMID 8662649]
XPO1 (Exportin-1) acts on MAPK6 [HPRD, Reactome; PMID 12915405]
Signalling regulators without a cited paper, each acts on MAPK6: MAPK1, MAPK10, MAPK15, MAPK3, MAPK7, MAPK8, MAPK9, NLK [HPRD, PhosphoSite, phosphoELM]; PAK2 [HPRD, PhosphoSite, Reactome, iPTMnet, phosphoELM]; PAK3 [Reactome, iPTMnet]
AR (Androgen receptor) regulates transcription of MAPK6 [HTRIdb; PMID 20610535]
Small molecules without a cited paper, each acts on MAPK6: 216239 [CancerDrugsDB]
Phosphorylation at Ser189 by MAPK6 [HPRD, KEA, PhosphoSite, RLIMS-P, SIGNOR, phosphoELM; PMID 11741894, 18669648, 19651622, 8621539, 1741894, 26588708]; PAK1 [Reactome, dbPTM; PMID 18669648, 19369195, 21177870]; MAPK4 [HPRD, KEA, PhosphoSite, phosphoELM; PMID 8662649]; PAK2 [HPRD, PhosphoSite, Reactome, phosphoELM]; MAPK3 [HPRD, PhosphoSite, phosphoELM]; MAPK1 [HPRD, PhosphoSite, phosphoELM]; MAPK7 [HPRD, PhosphoSite, phosphoELM]; MAPK15 [HPRD, PhosphoSite, phosphoELM]; MAPK8 [HPRD, PhosphoSite, phosphoELM]; MAPK9 [HPRD, PhosphoSite, phosphoELM]; MAPK10 [HPRD, PhosphoSite, phosphoELM]; NLK [HPRD, PhosphoSite, phosphoELM]
Dephosphorylation at Ser684 by CDC14B [SIGNOR; PMID 20236090]; CDC14A [SIGNOR; PMID 20236090]
Phosphorylation at Ser684 by CDK1 [PhosphoSite, Reactome, SIGNOR; PMID 20236090]; CDC14B [SIGNOR; PMID 20236090]; CDC14A [SIGNOR; PMID 20236090]; CCNB1 [SIGNOR; PMID 20236090]
Dephosphorylation at Ser688 by CDC14B [SIGNOR; PMID 20236090]; CDC14A [SIGNOR; PMID 20236090]
Phosphorylation at Ser688 by CDK1 [PhosphoSite, Reactome, SIGNOR; PMID 20236090]; CDC14B [SIGNOR; PMID 20236090]; CDC14A [SIGNOR; PMID 20236090]; CCNB1 [PhosphoSite, Reactome, SIGNOR; PMID 20236090]
Dephosphorylation at Thr698 by CDC14B [DEPOD, SIGNOR; PMID 20236090]; CDC14A [DEPOD, SIGNOR; PMID 20236090]
Phosphorylation at Thr698 by CDK1 [PhosphoSite, Reactome, SIGNOR; PMID 20236090]; CDC14B [SIGNOR; PMID 20236090]; CDC14A [SIGNOR; PMID 20236090]; CCNB1 [PhosphoSite, Reactome, SIGNOR; PMID 20236090]
Dephosphorylation at Ser705 by CDC14B [SIGNOR; PMID 20236090]; CDC14A [SIGNOR; PMID 20236090]
Phosphorylation at Ser705 by CDK1 [PhosphoSite, Reactome, SIGNOR; PMID 20236090]; CDC14B [SIGNOR; PMID 20236090]; CDC14A [SIGNOR; PMID 20236090]; CCNB1 [SIGNOR; PMID 20236090]
Binding partners, no direction known: ANK3 [SPIKE; PMID 20936779]; APOA1 [HINT, IntAct; PMID 33961781, 21900206]; BAG6 [HINT, Lit-BM-17; PMID 26972000, 21900206]; CCP110 [SPIKE; PMID 20936779]; CCT3 [HINT, Lit-BM-17, SPIKE; PMID 26972000, 20936779]; CNTRL [SPIKE; PMID 20936779]; CSE1L [SPIKE; PMID 20936779]; DST [SPIKE; PMID 20936779]; EGLN3 [HINT, IntAct, Lit-BM-17; PMID 26972000, 21988832]; HSP90AB1 [SPIKE; PMID 20936779]; HSP90B1 [SPIKE; PMID 20936779]; HSPD1 [SPIKE; PMID 20936779]; ZNF600 [SPIKE; PMID 20936779]

Intercellular roles and location: intracellular, receptor